Organism: Thermotoga maritima (strain ATCC 43589 / DSM 3109 / JCM 10099 / NBRC 100826 / MSB8)

Member: Phosphate acyltransferase, gene plsX (TM_0149), UniProt Q9WXZ6, EC 2.3.1.274
  a fatty acyl-[ACP] + phosphate = an acyl phosphate + holo-[ACP] [RHEA:42292]
  Location: Cytoplasm
  Function: Catalyzes the reversible formation of acyl-phosphate (acyl-PO(4)) from acyl-[acyl-carrier-protein] (acyl-ACP). This enzyme utilizes acyl-ACP as fatty acyl donor, but not acyl-CoA.
  Evidence for the pathway: by sequence model
Member: Glycerol-3-phosphate acyltransferase 1, gene plsY1 (TM_1283), UniProt Q9X109, EC 2.3.1.275
  an acyl phosphate + sn-glycerol 3-phosphate = a 1-acyl-sn-glycero-3-phosphate + phosphate [RHEA:34075]
  Location: Cell inner membrane; Multi-pass membrane protein
  Evidence for the pathway: by sequence model
Member: Glycerol-3-phosphate acyltransferase 2, gene plsY2 (TM_1447), UniProt Q9X1F9, EC 2.3.1.275
  an acyl phosphate + sn-glycerol 3-phosphate = a 1-acyl-sn-glycero-3-phosphate + phosphate [RHEA:34075]
  Location: Cell inner membrane; Multi-pass membrane protein
  Function: Catalyzes the transfer of an acyl group from acyl-phosphate (acyl-PO(4)) to glycerol-3-phosphate (G3P) to form lysophosphatidic acid (LPA). This enzyme utilizes acyl-phosphate as fatty acyl donor, but not acyl-CoA or acyl-ACP.
  Evidence for the pathway: by sequence model

Pathway: phospholipid metabolism (lipid metabolism) in Thermotoga maritima (strain ATCC 43589 / DSM 3109 / JCM 10099 / NBRC 100826 / MSB8).
